MNXR144551: PPTGS_BS

Reaction: di-trans,octa-cis-undecaprenyl diphosphate (MNXM1364683) + Peptidoglycan subunit of Bacillus subtilis (MNXM20366) = di-trans,octa-cis-undecaprenyl diphospho-[N-acetyl-alpha-D-glucosaminyl-(1->4)]-N-acetyl-alpha-D-muramoyl-L-alanyl-D-glutamyl-meso-2,6-diaminopimeloyl-D-alanyl-D-alanine (MNXM1370101)
Not balanced or not checked.
Compounds:
- di-trans,octa-cis-undecaprenyl diphosphate (MNXM1364683; chebi:58405), C55H89O7P2, charge -3, SMILES CC(C)=CCC/C(C)=C/CC/C(C)=C/CC/C(C)=C\CC/C(C)=C\CC/C(C)=C\CC/C(C)=C\CC/C(C)=C\CC/C(C)=C\CC/C(C)=C\CC/C(C)=C\COP(=O)([O-])OP(=O)([O-])[O-]
- Peptidoglycan subunit of Bacillus subtilis (MNXM20366; biggM:peptido_BS)
- di-trans,octa-cis-undecaprenyl diphospho-[N-acetyl-alpha-D-glucosaminyl-(1->4)]-N-acetyl-alpha-D-muramoyl-L-alanyl-D-glutamyl-meso-2,6-diaminopimeloyl-D-alanyl-D-alanine (MNXM1370101; chebi:61388), C95H152N8O28P2, charge -4, SMILES CC(=O)N[C@H]1[C@H](O[C@H]2[C@H](O[C@H](C)C(=O)N[C@@H](C)C(=O)N[C@H](CCC(=O)N[C@@H](CCC[C@@H]([NH3+])C(=O)[O-])C(=O)N[C@H](C)C(=O)N[C@H](C)C(=O)[O-])C(=O)[O-])[C@@H](NC(C)=O)[C@@H](OP(=O)([O-])OP(=O)([O-])OC/C=C(/C)CC/C=C(/C)CC/C=C(/C)CC/C=C(/C)CC/C=C(/C)CC/C=C(/C)CC/C=C(/C)CC/C=C(/C)CC/C=C(\C)CC/C=C(\C)CCC=C(C)C)O[C@@H]2CO)O[C@H](CO)[C@@H](O)[C@@H]1O

The same reaction in each source database:
- ModelSEED rxn05265 (PPTGS_BS; Bactoprenyldiphospho-N-acetylmuramoyl-(N-acetyl-D-glucosaminyl)-; N-acetylmuranoyl-N-acetyl-D-glucosaminyltransferase; Peptidoglycan subunit synthesis; pentapeptide:peptidoglycan): Undecaprenyl-diphospho-N-acetylmuramoyl--N-acetylglucosamine-L-ala-D-glu-meso-2-6-diaminopimeloyl-D-ala-D-ala = Bactoprenyl diphosphate + peptido_BS
